Bioinformatic and multi-omic integration pipeline for pathway-level biomarker discovery
Multi-omic and computational approaches for biomarker discovery and clinical translation in pediatric sepsis. Logan R. Van Nynatten, et al. Front Pharmacol. 2026 May 01;17(NA). PMC13176221, F3

Bioinformatic and multi-omic integration pipeline for pathway-level biomarker discovery. A systems-level bioinformatic pipeline for multi-omic biomarker discovery in pediatric sepsis may efficiently characterize and validate biomarkers. Data acquisition spans complementary platforms, including whole-genome sequencing (WGS), RNA sequencing, affinity-based proteomics (Olink), mass-spectrometry–based metabolomics (LC-MS), and 16S rRNA microbiome profiling. Raw data undergo standardized preprocessing, including quality control, normalization, batch-effect correction, and transformation, to generate analysis-ready datasets. Discovery analyses incorporate both supervised and unsupervised machine-learning approaches to identify molecular patterns associated with clinical phenotypes. Feature-selection methods (Boruta, LASSO, recursive feature elimination) reduce dimensionality while retaining biologically informative signals. Multi-omic integration is performed using multi-block and latent-factor frameworks (MOFA+, DIABLO, iCluster) to identify shared sources of biological variation across omic layers. Integrated features are mapped to curated biological pathways and interaction networks using Reactome, STRING, and Cytoscape to enable pathway-level interpretation. The final output consists of biologically coherent, pathway-focused biomarker signatures reflecting immune, endothelial, and metabolic dysregulation, suitable for downstream validation and clinical translation
